# Taurine and hypotaurine metabolism
KEGG reference pathway map00430
Class: Metabolism > Metabolism of other amino acids

## Phosphate acetyltransferase-acetate kinase pathway, acetyl-CoA => acetate (module M00579)
Step 1: Acetyl-CoA <=> Acetyl phosphate. Reaction R00230: Acetyl-CoA + Orthophosphate <=> CoA + Acetyl phosphate [EC 2.3.1.8]. Catalysed by phosphate acetyltransferase (pta, K00625); phosphate acetyltransferase (pta, K13788); putative phosphotransacetylase (K15024). Genes: E. coli pta.
Step 2: Acetyl phosphate <=> Acetate. Reaction R00315: ATP + Acetate <=> ADP + Acetyl phosphate [EC 2.7.2.1, 2.7.2.15]. Catalysed by acetate kinase (ackA, K00925). Genes: E. coli ackA.

## Further reactions
* L-Cysteine => 3-Sulfino-L-alanine. Reaction R00893: L-Cysteine + Oxygen <=> 3-Sulfino-L-alanine [EC 1.13.11.20]. Catalysed by cysteine dioxygenase (CDO1, K00456). Genes: human CDO1.
* 3-Sulfino-L-alanine => L-Cysteate. Reaction R02434: L-Cysteate + NADH + H+ <=> 3-Sulfino-L-alanine + H2O + NAD+.
* L-Cysteate => Taurine. Reaction R01682: L-Cysteate <=> Taurine + CO2 [EC 4.1.1.122, 4.1.1.15, 4.1.1.29]. Catalysed by glutamate decarboxylase (gadB, gadA, K01580); sulfinoalanine decarboxylase / aspartate 1-decarboxylase (GADL1, CSAD, K18966). Genes: human GAD1, GAD2, GADL1, CSAD; budding yeast GAD1; Arabidopsis GAD2, GAD3, GAD4, GAD5, GAD; E. coli gadB, gadA.
* 2-Oxoglutarate + Taurine => L-Glutamate + Sulfoacetaldehyde. Reaction R01684: Taurine + 2-Oxoglutarate <=> Sulfoacetaldehyde + L-Glutamate [EC 2.6.1.55]. Catalysed by taurine---2-oxoglutarate transaminase (toa, K15372).
* Sulfoacetaldehyde => 2-Hydroxyethanesulfonate. Reaction R02600: Sulfoacetaldehyde + NADPH + H+ <=> 2-Hydroxyethanesulfonate + NADP+ [EC 1.1.1.313]. Catalysed by sulfoacetaldehyde reductase (isfD, K15373).
* 2-Hydroxyethanesulfonate => Sulfoacetaldehyde. Reaction R06981: 2-Hydroxyethanesulfonate + 2 Ferricytochrome c <=> Sulfoacetaldehyde + 2 Ferrocytochrome c + 2 H+ [EC 1.1.2.-].
* Sulfoacetaldehyde => Acetyl phosphate + Sulfite. Reaction R05651: Sulfoacetaldehyde + Orthophosphate <=> Acetyl phosphate + Sulfite [EC 2.3.3.15]. Catalysed by sulfoacetaldehyde acetyltransferase (xsc, K03852).
* Sulfoacetaldehyde => Sulfoacetate. Reaction R06980: Sulfoacetaldehyde + NAD+ + H2O <=> Sulfoacetate + NADH + H+ [EC 1.2.1.73]. Catalysed by sulfoacetaldehyde dehydrogenase (safD, K19699).
* Sulfoacetate => Sulfoacetyl-CoA. Reaction R13030: Sulfoacetate + CoA + ATP <=> Sulfoacetyl-CoA + AMP + Diphosphate [EC 6.2.1.-]. Catalysed by sulfoacetate-CoA ligase (sauT, K26005).
* Sulfoacetyl-CoA => Sulfoacetaldehyde. Reaction R09557: Sulfoacetaldehyde + CoA + NADP+ <=> Sulfoacetyl-CoA + NADPH + H+ [EC 1.2.1.81]. Catalysed by sulfoacetaldehyde dehydrogenase (sauS, K15515).
* Sulfoacetaldehyde => 2-Hydroxyethanesulfonate. Reaction R13009: 2-Hydroxyethanesulfonate + NAD+ <=> Sulfoacetaldehyde + NADH + H+ [EC 1.1.1.433]. Catalysed by sulfoacetaldehyde reductase (NADH) (sarD, tauF, K25985).
* 2-Hydroxyethanesulfonate => Acetaldehyde. Reaction R12763: 2-Hydroxyethanesulfonate <=> Acetaldehyde + Sulfite [EC 4.4.1.38]. Catalysed by isethionate sulfite-lyase (islA, K25261); isethionate sulfite-lyase activating enzyme (islB, K25262).
* L-Glutamate => 2-Oxoglutarate. Reaction R00243: L-Glutamate + NAD+ + H2O <=> 2-Oxoglutarate + Ammonia + NADH + H+ [EC 1.4.1.14, 1.4.1.2, 1.4.1.3]. Catalysed by glutamate dehydrogenase (gudB, rocG, K00260); glutamate dehydrogenase (GDH2, K15371). Genes: budding yeast GDH2.
* Taurine => Sulfoacetaldehyde. Reaction R01685: Taurine + H2O + 2 Ferricytochrome c <=> Sulfoacetaldehyde + Ammonia + 2 Ferrocytochrome c + 2 H+ [EC 1.4.2.-]. Catalysed by taurine dehydrogenase small subunit (tauX, K07255); taurine dehydrogenase large subunit (tauY, K07256).
* Taurine => Taurocyamine. Reaction R01686: Taurine + L-Arginine <=> Taurocyamine + L-Ornithine [EC 2.1.4.1]. Enzyme: 2.6.3.1 oximinotransferase.
* Taurocyamine => N-Phosphotaurocyamine. Reaction R03785: ATP + Taurocyamine <=> ADP + N-Phosphotaurocyamine [EC 2.7.3.4]. Enzyme: taurocyamine kinase.
* Taurine => 5-L-Glutamyl-taurine. Reaction R01687: (5-L-Glutamyl)-peptide + Taurine <=> Peptide + 5-L-Glutamyl-taurine [EC 2.3.2.2]. Catalysed by gamma-glutamyltranspeptidase / glutathione hydrolase (ggt, K00681); gamma-glutamyltranspeptidase / glutathione hydrolase / leukotriene-C4 hydrolase (GGT1_5, CD224, K18592). Genes: human GGT6, GGT1, GGT7, GGT5, GGT2; budding yeast ECM38; Arabidopsis GGT3, GGT4, GGT1, GGT2; E. coli ggt.
* Taurine => Taurocholate. Reaction R03720: Choloyl-CoA + Taurine <=> CoA + Taurocholate [EC 2.3.1.65]. Catalysed by bile acid-CoA:amino acid N-acyltransferase (BAAT, K00659). Genes: human BAAT.
* Taurine => Aminoacetaldehyde + Sulfite. Reaction R05320: Taurine + 2-Oxoglutarate + Oxygen <=> Sulfite + Aminoacetaldehyde + Succinate + CO2 [EC 1.14.11.17]. Catalysed by taurine dioxygenase (tauD, K03119). Genes: E. coli tauD.
* Reaction R05652: Taurine + Pyruvate <=> Sulfoacetaldehyde + L-Alanine [EC 2.6.1.77]. Catalysed by taurine-pyruvate aminotransferase (tpa, K03851).
* L-Alanine <=> Pyruvate. Reaction R00396: L-Alanine + NAD+ + H2O <=> Pyruvate + Ammonia + NADH + H+ [EC 1.4.1.1]. Catalysed by alanine dehydrogenase (ald, K00259); alanine dehydrogenase (ala, K19244).
* 3-Sulfino-L-alanine => Hypotaurine. Reaction R02466: 3-Sulfino-L-alanine <=> Hypotaurine + CO2 [EC 4.1.1.15, 4.1.1.29]. Catalysed by glutamate decarboxylase (gadB, gadA, K01580); sulfinoalanine decarboxylase / aspartate 1-decarboxylase (GADL1, CSAD, K18966). Genes: human GAD1, GAD2, GADL1, CSAD; budding yeast GAD1; Arabidopsis GAD2, GAD3, GAD4, GAD5, GAD; E. coli gadB, gadA.
* Hypotaurine => Taurine. Reaction R01681: Hypotaurine + NAD+ + H2O <=> Taurine + NADH + H+.
* Hypotaurine => Taurine. Reaction R12959: Hypotaurine + NADPH + H+ + Oxygen <=> Taurine + NADP+ + H2O [EC 1.8.1.-]. Catalysed by dimethylaniline monooxygenase (N-oxide forming) / hypotaurine monooxygenase (FMO, K00485). Genes: human 101060372, FMO1, FMO2, FMO3, FMO4, FMO5; Arabidopsis FMO1, AT5G45180.
* L-Cysteine => L-Cysteate. Reaction R00901: L-Cysteine + Sulfite <=> Hydrogen sulfide + L-Cysteate [EC 4.4.1.10]. Enzyme: cysteine lyase.
* Cysteamine => Hypotaurine. Reaction R02467: Cysteamine + Oxygen <=> Hypotaurine [EC 1.13.11.19]. Catalysed by cysteamine dioxygenase (ADO, K10712). Genes: human ADO.

## Modules
* Phosphate acetyltransferase-acetate kinase pathway, acetyl-CoA => acetate (M00579)

## Related pathways
* Cysteine and methionine metabolism (map00270)
* Cyanoamino acid metabolism (map00460)
* Glutathione metabolism (map00480)
* Pyruvate metabolism (map00620)
* Sulfur metabolism (map00920)

## Cross-references
* GO: 0019530

## References
* Cook AM and Denger K. Dissimilation of the C2 sulfonates. Arch Microbiol 179:1-6 (2002) doi:10.1007/s00203-002-0497-0
* Laue H and Cook AM. Biochemical and molecular characterization of taurine:pyruvate aminotransferase from the anaerobe Bilophila wadsworthia. Eur J Biochem 267:6841-8 (2000) doi:10.1046/j.1432-1033.2000.01782.x
* Ruff J et al. Sulphoacetaldehyde acetyltransferase yields acetyl phosphate: purification from Alcaligenes defragrans and gene clusters in taurine degradation. Biochem J 369:275-85 (2003) doi:10.1042/BJ20021455
* Bruggemann C et al. Enzymes and genes of taurine and isethionate dissimilation in Paracoccus denitrificans. Microbiology 150:805-16 (2004) doi:10.1099/mic.0.26795-0
* Denger K et al. Sulfoacetate generated by Rhodopseudomonas palustris from taurine. Arch Microbiol 182:254-8 (2004) doi:10.1007/s00203-004-0678-0
* Denger K et al. Rhodococcus opacus expresses the xsc gene to utilize taurine as a carbon source or as a nitrogen source but not as a sulfur source. Microbiology 150:1859-67 (2004) doi:10.1099/mic.0.27077-0
* Styp von Rekowski K et al. Isethionate as a product from taurine during nitrogen-limited growth of Klebsiella oxytoca TauN1. Arch Microbiol 183:325-30 (2005) doi:10.1007/s00203-005-0776-7
* Jacobsen JG and Smith LH. Biochemistry and physiology of taurine and taurine derivatives. Physiol Rev 48:424-511 (1968) PMID:4297098
* PubMed ids linked to this entry: 11082195, 12358600, 12471498, 15073291, 15184572, 15340795, 15883781, 4297098
